Candidate Homo sapiens genes, from OCR of the figure and alias matching: MIF, IL6R, TCF7, STAT3, CCND1, SOX2, CDH1

Caption: Schematic diagram of the hypoxia/IL-6/lncTCF7/TCF7/Wnt signalling axis in glioma. Hypoxia-induced IL-6 secretion increases lncTCF7 expression. LncTCF7 activates the Wnt signalling pathway through TCF7 expression to promote the migration and proliferation of glioma cells.
Paper: lncTCF7 is a negative prognostic factor, and knockdown of lncTCF7 inhibits migration, proliferation and tumorigenicity in glioma. Xiao Gao, et al. Sci Rep. 2017;7:17456. PMC5727168, Figure 7
Pathway figure: Hypoxia/IL-6/lncTCF7/TCF7/Wnt signalling axis in glioma
